Transport systems of one family in the Transporter Classification Database (Recognized transporters of unknown biochemical mechanism).

The Toxoplasma parasitophorous vacuole membrane translocon of exported proteins (PTEX). It consists of three known proteins, MYR1, MYR2 and MYR3 (Marino et al. 2018).
Example: Toxoplasma translocon MYR1, 732 aas and 3 C-terminal TMSs, S7VVL5 MYR2, 295 aas and 3 TMS, (two N-terminal and one C-terminal), S7WKK8 MYR3, 213 aas and 1 TMS, S7UQ33
Proteins: S7VVL5 - Uncharacterized protein - Toxoplasma gondii (strain ATCC 50853 / GT1) - 3 TMS; S7WKK8 - Uncharacterized protein - Toxoplasma gondii (strain ATCC 50853 / GT1) - 2 TMS; S7UQ33 - Uncharacterized protein - Toxoplasma gondii (strain ATCC 50853 / GT1) - 1 TMS

Together, these records describe The Toxoplasma Parasitophorous Vacuole Translocon of Exported Proteins (T-TEX) Family (TC 9.A.67).